Naphthalene degradation

61 reactions in ModelSEED biochemistry, ordered through shared intermediates.

1. salicylaldehyde:NAD+ oxidoreductase (rxn02107): H2O + NAD + Salicylaldehyde => NADH + 2 H+ + SALC. EC 1.2.1.-, 1.2.1.65; dG'0 -8.5 +/- 0.4 kcal/mol (eQuilibrator)
2. salicylate,NADH:oxygen oxidoreductase (1-hydroxylating, decarboxylating) (rxn00589): NADH + O2 + 2 H+ + SALC => H2O + NAD + CO2 + Catechol. EC 1.14.13.1
3. naphthalene,NADH:oxygen oxidoreductase (1,2-hydroxylating) (rxn02125): NADH + O2 + H+ + Naphthalene => NAD + cis-1,2-Dihydronaphthalene-1,2-diol. EC 1.14.12.12
4. cis-1,2-dihydronaphthalene-1,2-diol:NAD+ 1,2-oxidoreductase (rxn02877): NAD + cis-1,2-Dihydronaphthalene-1,2-diol => NADH + H+ + 1,2-Naphthalenediol. EC 1.3.1.29
5. naphthalene-1,2-diol:oxygen oxidoreductase (rxn02878): O2 + 1,2-Naphthalenediol => H+ + 2-Hydroxychromene-2-carboxylate. EC 1.13.11.-, 1.13.11.56
6. R06899 (rxn04708): Decahydro-2-naphthoic acid => 6 H+ + 5,6,7,8-Tetrahydro-2-naphthoic acid
7. R06898 (rxn04707): 5,6,7,8-Tetrahydro-2-naphthoic acid => 4 H+ + 2-Naphthoic acid
8. R06902 (rxn04711): 2-Naphthoic acid => 1-Hydroxy-2-naphthoate
9. R06903 (rxn04712): Fumarate + 2-Methylnaphthalene <=> Naphthyl-2-methyl-succinic acid. EC 4.1.99.-; dG'0 -10.3 +/- 0.5 kcal/mol (eQuilibrator)
10. R06904 (rxn04713): Succinyl-CoA + Naphthyl-2-methyl-succinic acid <=> Succinate + Naphthyl-2-methyl-succinyl-CoA. EC 2.8.3.-; dG'0 -0.2 +/- 0.4 kcal/mol (eQuilibrator)
11. R06905 (rxn04714): Naphthyl-2-methyl-succinyl-CoA <=> 2 H+ + Naphthyl-2-methylene-succinyl-CoA. EC 1.3.99.-; dG'0 1.2 +/- 0.6 kcal/mol (eQuilibrator)
12. R06906 (rxn04715): H2O + Naphthyl-2-methylene-succinyl-CoA <=> Naphthyl-2-hydroxymethyl-succinyl CoA. EC 4.2.1.-; dG'0 0.2 +/- 0.5 kcal/mol (eQuilibrator)
13. R06907 (rxn04716): Naphthyl-2-hydroxymethyl-succinyl CoA => 2 H+ + Naphthyl-2-oxomethyl-succinyl-CoA. EC 1.1.-.-; dG'0 -7.1 +/- 0.5 kcal/mol (eQuilibrator)
14. R06908 (rxn04717): CoA + Naphthyl-2-oxomethyl-succinyl-CoA <=> Succinyl-CoA + 2-Naphthoyl-CoA. EC 2.3.1.-; dG'0 -6.7 +/- 0.7 kcal/mol (eQuilibrator)
15. R07881 (rxn07671): H2O + 2-Naphthoyl-CoA => CoA + H+ + 2-Naphthoic acid. EC 2.8.3.-; dG'0 -7.0 +/- 0.4 kcal/mol (eQuilibrator)
16. unnamed reaction (rxn39782): O2 + FADH2 + 2-Naphthoic acid => H2O + FAD + 1-Hydroxy-2-naphthoate
17. naphthalene,NADH:oxygen oxidoreductase (1,2-hydroxylating) (rxn04718): NADH + O2 + H+ + 1-Methylnaphthalene => NAD + cis-1,2-Dihydroxy-1,2-dihydro-8-methylnaphthalene. EC 1.14.12.12
18. cis-1,2-dihydronaphthalene-1,2-diol:NAD+ 1,2-oxidoreductase (rxn04719): NAD + cis-1,2-Dihydroxy-1,2-dihydro-8-methylnaphthalene => NADH + H+ + 1,2-Dihydroxy-8-methylnaphthalene. EC 1.3.1.29
19. R06911 (rxn04720): O2 + 1,2-Dihydroxy-8-methylnaphthalene => H+ + 2-Hydroxy-8-methylchromene-2-carboxylate. EC 1.13.-.-
20. R06912 (rxn04721): 2-Hydroxy-3-methylbenzalpyruvate => 2-Hydroxy-8-methylchromene-2-carboxylate. EC 5.3.99.-
21. R06913 (rxn04722): H2O + 2-Hydroxy-3-methylbenzalpyruvate <=> Pyruvate + 3-Methylsalicylaldehyde. EC 4.2.1.-; dG'0 2.1 +/- 0.5 kcal/mol (eQuilibrator)
22. (3E)-4-(2-hydroxyphenyl)-2-oxobut-3-enoate hydro-lyase (rxn03484): Pyruvate + Salicylaldehyde <=> H2O + trans-O-Hydroxybenzylidenepyruvate. EC 4.1.2.45, 4.2.1.-; dG'0 -2.1 +/- 0.5 kcal/mol (eQuilibrator)
23. 2-hydroxy-2H-chromene-2-carboxylate---(3E)-4-(2-hydroxyphenyl)-2-oxobut-3-enoate isomerase (rxn03485): trans-O-Hydroxybenzylidenepyruvate => 2-Hydroxychromene-2-carboxylate. EC 5.3.99.-, 5.99.1.4
24. R06916 (rxn04725): NADH + O2 + H+ + 1-Methylnaphthalene => H2O + NAD + 1-Naphthalenemethanol. EC 1.14.13.-
25. 1-hydroxymethylnaphthalene:NAD+ oxidoreductase (rxn04726): NAD + 1-Naphthalenemethanol <=> NADH + H+ + 1-Naphthaldehyde. EC 1.1.1.1; dG'0 6.9 +/- 0.3 kcal/mol (eQuilibrator)
26. R06918 (rxn04727): H2O + NAD + 1-Naphthaldehyde => NADH + 2 H+ + 1-Naphthoic acid. EC 1.2.1.-; dG'0 -8.6 +/- 0.4 kcal/mol (eQuilibrator)
27. R06919 (rxn04728): NADH + O2 + H+ + 1-Naphthoic acid => NAD + cis-1,2-Dihydroxy-1,2-dihydro-8-carboxynaphthalene. EC 1.14.12.-
28. R06920 (rxn04729): cis-1,2-Dihydroxy-1,2-dihydro-8-carboxynaphthalene => 2 H+ + 1,2-Dihydroxy-8-carboxynaphthalene. EC 1.1.-.-
29. R06921 (rxn04730): O2 + 1,2-Dihydroxy-8-carboxynaphthalene => H+ + 2-Carboxy-2-hydroxy-8-carboxychromene. EC 1.13.-.-
30. R06922 (rxn04731): 2-Hydroxy-3-carboxybenzalpyruvate => 2-Carboxy-2-hydroxy-8-carboxychromene. EC 5.3.99.-
31. R06923 (rxn04732): H2O + 2-Hydroxy-3-carboxybenzalpyruvate <=> Pyruvate + 3-Formylsalicylic acid. EC 4.2.1.-; dG'0 2.5 +/- 0.5 kcal/mol (eQuilibrator)
32. R06924 (rxn04733): H2O + O2 + 3-Formylsalicylic acid => H2O2 + H+ + 2-Hydroxyisophthalic acid. EC 1.2.3.-
33. R06925 (rxn04734): H+ + 2-Hydroxyisophthalic acid <=> CO2 + SALC. EC 4.1.1.-
34. R07709 (rxn07523): NADH + O2 + H+ + SALC => H2O + NAD + Gentisate. EC 1.14.13.-, 1.14.13.172
35. R06926 (rxn04735): NADH + O2 + H+ + 2-Methylnaphthalene => H2O + NAD + (2-Naphthyl)methanol. EC 1.14.13.-
36. (2-naphthyl)methanol:NAD+ oxidoreductase (rxn04736): NAD + (2-Naphthyl)methanol <=> NADH + H+ + 2-Naphthaldehyde. EC 1.1.1.1; dG'0 6.9 +/- 0.3 kcal/mol (eQuilibrator)
37. R06928 (rxn04737): H2O + NAD + 2-Naphthaldehyde => NADH + 2 H+ + 2-Naphthoic acid. EC 1.2.1.-; dG'0 -8.6 +/- 0.4 kcal/mol (eQuilibrator)
38. R06933 (rxn04742): 2-Hydroxy-4-hydroxymethylbenzalpyruvate => 2-Hydroxy-7-hydroxymethylchromene-2-carboxylate. EC 5.3.99.-
39. R06934 (rxn04743): H2O + 2-Hydroxy-4-hydroxymethylbenzalpyruvate <=> Pyruvate + 4-Hydroxymethylsalicylaldehyde. EC 4.2.1.-; dG'0 2.1 +/- 0.5 kcal/mol (eQuilibrator)
40. R06935 (rxn04744): H2O + NAD + 4-Hydroxymethylsalicylaldehyde => NADH + 2 H+ + 4-Hydroxymethylsalicylate. EC 1.2.1.-; dG'0 -8.5 +/- 0.4 kcal/mol (eQuilibrator)
41. salicylate,NADH:oxygen oxidoreductase (1-hydroxylating,decarboxylating) (rxn04745): NADH + O2 + 2 H+ + 4-Hydroxymethylsalicylate => H2O + NAD + CO2 + 4-Hydroxymethylcatechol. EC 1.14.13.1
42. naphthalene,NADH:oxygen oxidoreductase (1,2-hydroxylating) (rxn04746): NADH + O2 + H+ + 2-Methylnaphthalene => NAD + cis-1,2-Dihydroxy-1,2-dihydro-7-methylnaphthalene. EC 1.14.12.12
43. R06938 (rxn04747): cis-1,2-Dihydroxy-1,2-dihydro-7-methylnaphthalene => m-Cresotic acid
44. salicylate,NADH:oxygen oxidoreductase (1-hydroxylating,decarboxylating) (rxn04748): NADH + O2 + 2 H+ + m-Cresotic acid => H2O + NAD + CO2 + 4-Methylcatechol. EC 1.14.13.1
45. R06901 (rxn07175): Tetralin => 5,6,7,8-Tetrahydro-2-naphthoic acid
46. R06900 (rxn04709): 5,6,7,8-Tetrahydro-2-naphthoic acid => cis-2-Carboxycyclohexyl-acetic acid
47. naphthalene disulfonate 1,2-dioxygenase (rxn07496): O2 + 2 H+ + 1,6-Naphthalenedisulfonic acid => Sulfite + 1,2-Dihydroxynaphthalene-6-sulfonate. EC 1.14.99.-
48. R07684 (rxn07498): O2 + 1,2-Dihydroxynaphthalene-6-sulfonate => H+ + (Z)-4-(2-Hydroxy-5-sulfonatophenyl)-2-oxo-3-butenoate. EC 1.13.11.-
49. R07685 (rxn15698): 2 H2O + (Z)-4-(2-Hydroxy-5-sulfonatophenyl)-2-oxo-3-butenoate => Pyruvate + 3 H+ + 5-Sulfosalicylate
50. R07686 (rxn07500): O2 + 4 H+ + 2 5-Sulfosalicylate => 2 Sulfite + 2 Gentisate
51. naphthalene disulfonate 1,2-dioxygenase (rxn07497): O2 + 2 H+ + 2,6-Naphthalenedisulfonic acid => Sulfite + 1,2-Dihydroxynaphthalene-6-sulfonate. EC 1.14.99.-
52. naphthalene disulfonate 1,2-dioxygenase (rxn07512): O2 + 2 H+ + Naphthalene-1-sulfonate => Sulfite + 1,2-Naphthalenediol. EC 1.14.99.-
53. naphthalene disulfonate 1,2-dioxygenase (rxn07513): O2 + 2 H+ + Naphthalene-2-sulfonate => Sulfite + 1,2-Naphthalenediol. EC 1.14.99.-
54. R06914 (rxn04723): H2O + NAD + 3-Methylsalicylaldehyde => NADH + 2 H+ + 3-Methylsalicylate. EC 1.2.1.-; dG'0 -8.5 +/- 0.4 kcal/mol (eQuilibrator)
55. salicylate,NADH:oxygen oxidoreductase (1-hydroxylating,decarboxylating) (rxn04724): NADH + O2 + 2 H+ + 3-Methylsalicylate => H2O + NAD + CO2 + 3-Methylcatechol. EC 1.14.13.1
56. R06929 (rxn04738): 2-Naphthaldehyde => 4-Formylsalicylic acid
57. naphthalene,NADH:oxygen oxidoreductase (1,2-hydroxylating) (rxn04739): NADH + O2 + H+ + (2-Naphthyl)methanol => NAD + cis-1,2-Dihydroxy-1,2-dihydro-7-hydroxymethylnaphthalene. EC 1.14.12.12
58. cis-1,2-dihydronaphthalene-1,2-diol:NAD+ 1,2-oxidoreductase (rxn04740): NAD + cis-1,2-Dihydroxy-1,2-dihydro-7-hydroxymethylnaphthalene => NADH + H+ + 1,2-Dihydroxy-7-hydroxymethylnaphthalene. EC 1.3.1.29
59. R06932 (rxn04741): O2 + 1,2-Dihydroxy-7-hydroxymethylnaphthalene => H+ + 2-Hydroxy-7-hydroxymethylchromene-2-carboxylate. EC 1.13.-.-
60. salicylate,NADPH:oxygen oxidoreductase (5-hydroxylating) (rxn07524): NADPH + O2 + H+ + SALC => H2O + NADP + Gentisate. EC 1.14.13.-
61. unnamed reaction (rxn39850): O2 + H+ + 5-Sulfosalicylate => Sulfate + Gentisate